Association of plasma and CSF cytochrome P450, soluble epoxide hydrolase, and ethanolamide metabolism with Alzheimer’s disease
Association of plasma and CSF cytochrome P450, soluble epoxide hydrolase, and ethanolamide metabolism with Alzheimer’s disease. Kamil Borkowski, et al. Alzheimers Res Ther. 2021;13:149. PMC8422756, F3

CSF differences in oxylipins and endocannabinoids, between control and AD groups. Fold changes projected on fatty acids, oxylipin, and endocannabinoid metabolic pathway. Only differences with the t-test p < 0.05 and FDR correction at q = 0.2 are shown. The network presents fatty acid metabolic pathway, including saturates and monounsaturates (SFA and MUFA) and omega 3 and omega 6 fatty acids with oxylipins and endocannabinoid synthesis pathway. For clarity purposes, only metabolites detected in CSF are shown. Oxylipin metabolizing enzymes are colored by their class: red—lipoxygenase (LOX) and autoxidation pathway; blue—cytochrome p450 (CYP) epoxygenase; green—cyclooxygenase (COX); yellow—N-acylphosphatidylethanolamide-phospholipase D. Node size represents the fold difference, and the color represents the directionality of the difference: orange—higher in AD; light blue—lower in AD. Key enzymes involved in the metabolic step are abbreviated next to the edge. Fads, fatty acid desaturase; Elov, fatty acid elongase; sEH, soluble epoxide hydrolase; DH, dehydrogenase. Saturated and monounsaturated fatty acids were not measured in this assay and are indicated only to visualize precursors for measured oxylipins and endocannabinoids. Group means for all metabolites together with corresponding t-test p-values are provided in Table

Candidate Homo sapiens genes, from OCR of the figure and alias matching: F2, ALOX5, PPIG, CYP17A1, CYP19A1, CYP20A1, CYP21A2, CYP24A1, CYP39A1, TBXAS1, CYP46A1, CYP51A1, CYP1A1, CYP1A2, CYP1B1, CYP11A1, CYP11B1, CYP11B2, CYP2A13, CYP2A6, CYP2A7, CYP2B6, CYP2C18, CYP2C19, CYP2C8, CYP2C9, CYP2D6, CYP2D7, CYP2E1, CYP2F1, CYP2J2, CYP2R1, CYP2S1, CYP2U1, CYP2W1, CYP26A1, CYP26B1, CYP26C1, CYP27A1, CYP27B1, CYP27C1, CYP3A4, CYP3A43, CYP3A5, CYP3A7, CYP4A11, CYP4A22, CYP4B1, CYP4F11, CYP4F12, CYP4F2, CYP4F22, CYP4F3, CYP4F8, CYP4V2, CYP4X1, CYP4Z1, CYP7A1, CYP7B1, CYP8B1, PTGIS, MUSK, RAPSN, FLAD1, EPHX2, ALOX15
